entericidin A
KEGG ortholog K16347
Symbol: ecnA

Functional classification
  KEGG Orthology (KO) > Brite Hierarchies > Protein families: signaling and cellular processes > Transporters
  Transporters > Other transporters > Others

Genes in model organisms
  Escherichia coli K-12 MG1655: ecnA

References
  Bishop RE et al. The entericidin locus of Escherichia coli and its implications for programmed bacterial cell death. J Mol Biol 280:583-96 (1998) PMID:9677290
